Ortholog: Hafunaviridae HNH endonuclease
KEGG ortholog K27435

Functional classification:
KEGG Orthology (KO) > Not Included in Pathway or Brite > Unclassified: genetic information processing > Viral proteins
